Ambuphylline (USAN)
KEGG drug D02884
Also called: Bufylline (BAN); Butaphyllamine (TN)

Properties:
- Formula: C7H8N4O2. C4H11NO
- Exact mass: 269.1488
- Mol weight: 269.30

Efficacy:
- Diuretic, Smooth muscle relaxant

Interactions:
- Drug interaction

Class:
- Respiratory system agent
- DG01616  Xanthine derivative
- DG01609  Xanthine-type bronchodilator

Classification:
- Anatomical Therapeutic Chemical (ATC) classification > R RESPIRATORY SYSTEM > R03 DRUGS FOR OBSTRUCTIVE AIRWAY DISEASES > R03D OTHER SYSTEMIC DRUGS FOR OBSTRUCTIVE AIRWAY DISEASES > R03DA Xanthines > R03DA10 Bufylline
- Drug groups > Respiratory system agent > DG01616  Xanthine derivative > DG01609  Xanthine-type bronchodilator

Comment:
- Xanthine derivative
- ATC code: R03DA10

Cross-references:
- CAS: 5634-34-4
- PubChem: 17397041
- LigandBox: D02884
- NIKKAJI: J349.750J
